MNXR152404: UDPglucose:(S)-4-hydroxymandelonitrile beta-D-glucosyltransferase

Reaction: UDP + H(+) + Cyanoglycoside = UDP-alpha-D-glucose + Cyanohydrin
Mass and charge balanced.
Compounds:
- UDP (MNXM1102128; chebi:58223), C9H11N2O12P2, charge -3, SMILES O=C1C=CN([C@@H]2O[C@H](COP(=O)([O-])OP(=O)([O-])[O-])[C@@H](O)[C@H]2O)C(=O)N1
- H(+) (MNXM1; mnx:PROTON), H, charge 1, SMILES [H+]
- Cyanoglycoside (MNXM7214; chebi:3980), C8H11NO6*2, charge 0, SMILES [*]C([*])(C#N)O[C@@H]1O[C@H](CO)[C@@H](O)[C@H](O)[C@H]1O
- UDP-alpha-D-glucose (MNXM1364019; chebi:58885), C15H22N2O17P2, charge -2, SMILES O=C1C=CN([C@@H]2O[C@H](COP(=O)([O-])OP(=O)([O-])O[C@H]3O[C@H](CO)[C@@H](O)[C@H](O)[C@H]3O)[C@@H](O)[C@H]2O)C(=O)N1
- Cyanohydrin (MNXM728224; seedM:cpd12754), C2HNO*2, charge 0, SMILES [*]C([*])(O)C#N
EC numbers: 2.4.1.178 (hydroxymandelonitrile glucosyltransferase); 2.4.1.63 (linamarin synthase); 2.4.1.85 (cyanohydrin beta-glucosyltransferase)

The same reaction in each source database:
- ModelSEED rxn06822 (UDPglucose:(S)-4-hydroxymandelonitrile beta-D-glucosyltransferase; R04948): UDP-glucose + Cyanohydrin = UDP + Cyanoglycoside
- ModelSEED rxn32733 (UDPglucose:(S)-4-hydroxymandelonitrile beta-D-glucosyltransferase; rxn854_v): UDP-glucose + Cyanohydrin = UDP + Cyanoglycoside
- ModelSEED rxn32734 (UDPglucose:(S)-4-hydroxymandelonitrile beta-D-glucosyltransferase; rxn854_p): UDP-glucose + Cyanohydrin = UDP + Cyanoglycoside
